# Outer capsid protein sigma-1 (gene S1, UniProt P03528, HMDBP14235); also called Sigma1, Cell attachment protein, Hemagglutinin

Organism: Mammalian orthoreovirus 3 Dearing
Specific function: Fiber-like molecule that attaches the virion to the host cell membrane by binding to the primary receptor F11R/JAM-A and to sialic acid containing proteins (coreceptor). The interaction of sigma-1 with F11R is required for NF-kB activation and apoptosis. Binding to both sialic acid and F11R is required to induce maximal levels of apoptosis.
Domains: Reo_sigma1 (PF01664)

## Gene Ontology
Biological process: virion attachment to host cell; cell adhesion; viral entry into host cell
Cellular component: viral outer capsid

## References
PMID 3855545, PMID 2305549, PMID 6095208, PMID 4000269, PMID 18005692, PMID 11782420, PMID 17303562